Relations of Homo sapiens TMEM26 in Comparative Toxicogenomics Database, through Pathway Commons
This database curates links between chemicals and genes. Its gene-to-gene pairs are inferred by rule, often only because both genes are linked to the same chemical, so the cited papers may not show a direct effect.

TMEM26 is affected by 2-palmitoylglycerol [PMID 37199045]; CGP 52608 [PMID 28238834]; N(alpha)-methyl-L-tryptophan [PMID 31054353]; Resveratrol [PMID 23557933]; aflatoxin B1 [PMID 30157460]; arsenite(3-) [PMID 23974009]; benzo[a]pyrene [PMID 22316170, 27901495, 32234424]; bisphenol A [PMID 29275510, 30951980]; melphalan [PMID 22363485]; paracetamol [PMID 29067470]; propanal [PMID 26079696]; sodium arsenite [PMID 29301061, 37682722].
TMEM26 is in a complex with RORA.